Organism: Saccharomyces cerevisiae S288C
Source: Gene Ontology annotations (SGD)

Targets (2):
- HED1 (S000113613), Hed1p: target of protein serine/threonine kinase activity, direct assay, PMID 27483004
- RED1 (S000004253), Red1p: target of protein serine/threonine kinase activity, direct assay, during or as part of meiotic prophase I, PMID 9832507

Protein: MEK1
Regulator gene: S000005878, serine/threonine protein kinase MEK1
